fanconi anemia group M protein
KEGG ortholog K10896
Symbol: FANCM

[Pathways]
* Homologous recombination (map03440)
* Fanconi anemia pathway (map03460)

[Diseases]
* Fanconi anemia (H00238)
* Premature ovarian failure (H00627)
* Spermatogenic failure (H01282)

[Functional classification]
* KEGG Orthology (KO) > Brite Hierarchies > Protein families: genetic information processing > DNA repair and recombination proteins
* DNA repair and recombination proteins > Eukaryotic type > DSBR (double strand breaks repair) > FA (Fanconi anemia) pathway > FA core complex

[Genes in model organisms]
* Homo sapiens (human): FANCM
* Mus musculus (house mouse): Fancm
* Drosophila melanogaster (fruit fly): Fancm
* Arabidopsis thaliana (thale cress): FANCM
* Rattus norvegicus (rat): Fancm
* Danio rerio (zebrafish): fancm
* Oryza sativa japonica (Japanese rice): 9272231

[References]
* Xue Y et al. FANCM of the Fanconi anemia core complex is required for both monoubiquitination and DNA repair. Hum Mol Genet 17:1641-52 (2008) doi:10.1093/hmg/ddn054
* Meetei AR et al. A human ortholog of archaeal DNA repair protein Hef is defective in Fanconi anemia complementation group M. Nat Genet 37:958-63 (2005) doi:10.1038/ng1626
* Lestini R et al. The archaeal Xpf/Mus81/FANCM homolog Hef and the Holliday junction resolvase Hjc define alternative pathways that are essential for cell viability in Haloferax volcanii. DNA Repair (Amst) 9:994-1002 (2010) doi:10.1016/j.dnarep.2010.06.012
